MNXR190313: phytoene desaturase (zeta-carotene-forming)

Reaction: 2 AH2 (MNXM1105763) + all-trans-zeta-carotene (MNXM726184) = 15-cis-phytoene (MNXM1370262) + 2 A (MNXM35)
Not balanced or not checked.
Compounds:
- AH2 (MNXM1105763; chebi:17499), H4*, charge 0, SMILES [H][*]([H])([H])[H]
- all-trans-zeta-carotene (MNXM726184; chebi:28068), C40H60, charge 0, SMILES CC(C)=CCC/C(C)=C/CC/C(C)=C/C=C/C(C)=C/C=C/C=C(C)/C=C/C=C(\C)CC/C=C(\C)CCC=C(C)C
- 15-cis-phytoene (MNXM1370262; chebi:27787), C40H64, charge 0, SMILES CC(C)=CCC/C(C)=C/CC/C(C)=C/CC/C(C)=C/C=C\C=C(/C)CC/C=C(\C)CC/C=C(\C)CCC=C(C)C
- A (MNXM35; chebi:13193), H4*, charge 0, SMILES [H][*]([H])([H])[H]
EC numbers: 1.3.99.29 (phytoene desaturase (zeta-carotene-forming))

The same reaction in each source database:
- Rhea 30615: 15-cis-phytoene + 2 A = all-trans-zeta-carotene + 2 AH2
